MNXR161395: Phospholipid: diacylglycerol acyltransferase (16:1(9Z)/16:1(9Z)/18:2(9Z,12Z))

Reaction: 1-22:6(4Z,7Z,10Z,13Z,16Z,19Z)-2-lysophosphatidylcholine (MNXM1091655) + Triacylglycerol (16:1(9Z)/16:1(9Z)/18:2(9Z,12Z)) (MNXM1094197) = Phosphatidylcholine(22:6(4Z,7Z,10Z,13Z,16Z,19Z)/18:2(9Z,12Z)) (MNXM1093814) + 1,2-Diacyl-sn-glycerol (dihexadec-9-enoyl, n-C16:1) (MNXM3774)
Not balanced or not checked.
Compounds:
- 1-22:6(4Z,7Z,10Z,13Z,16Z,19Z)-2-lysophosphatidylcholine (MNXM1091655; biggM:1agpc226)
- Triacylglycerol (16:1(9Z)/16:1(9Z)/18:2(9Z,12Z)) (MNXM1094197; biggM:tag1619Z1619Z182n6)
- Phosphatidylcholine(22:6(4Z,7Z,10Z,13Z,16Z,19Z)/18:2(9Z,12Z)) (MNXM1093814; biggM:pc226n3182n6)
- 1,2-Diacyl-sn-glycerol (dihexadec-9-enoyl, n-C16:1) (MNXM3774; biggM:12dgr161), C35H64O5, charge 0, SMILES CCCCCCC=CCCCCCCCC(=O)OCC(CO)OC(=O)CCCCCCCC=CCCCCCC

The same reaction in each source database:
- BiGG PLDAGAT_HDE_HDE_LNA_PC_8_c (Phospholipid: diacylglycerol acyltransferase (16:1(9Z)/16:1(9Z)/18:2(9Z,12Z))): 1-22:6(4Z,7Z,10Z,13Z,16Z,19Z)-2-lysophosphatidylcholine + Triacylglycerol (16:1(9Z)/16:1(9Z)/18:2(9Z,12Z)) = 1,2-Diacyl-sn-glycerol (dihexadec-9-enoyl, n-C16:1) + Phosphatidylcholine(22:6(4Z,7Z,10Z,13Z,16Z,19Z)/18:2(9Z,12Z))
